Regulon: SO4468 regulon
Organism: Shewanella piezotolerans WP3
Source: RegPrecise 3
Regulator type: Transcription factor
Regulation mode: repressor
Size: 4 genes in 2 operons
Method: comparative genomics reconstruction; positions are relative to the first gene's start codon
Regulator family: TetR
Regulator locus tag: swp_0257
Regulog: SO4468 - Shewanellaceae

Regulated operons:
- SO4469-Sbal_0270-Sbal_0269. Site: CTAGACGACTGGTCTACTAA at -62 (score 6). Genes: SO4469 (swp_0256): Alcohol dehydrogenase, iron-containing; Sbal_0270 (swp_0255): ThiJ/PfpI family protein; Sbal_0269 (swp_0254): Glutathione S-transferase (EC 2.5.1.18).
- SO4468. Site: CTAGACGACCGGTCTAATAC at -37 (score 5.6). Genes: SO4468 (swp_0257): Transcriptional regulator, TetR family.
